Signaling pathways involved in Alpha-CGRP-induced vasodilation
Protective Role of α-Calcitonin Gene-Related Peptide in Cardiovascular Diseases. Ambrish Kumar, et al. Front Physiol. 2019;10:821. PMC6614340, F6

Signaling pathways involved in α-CGRP-induced vasodilation. (A) In NO- and endothelium-independent pathway, binding of α-CGRP to its receptor, CLR, increases intracellular cAMP level through G-protein coupled adenylate cyclase (AC). The increased cAMP level activates protein kinase A (PKA), and that in turn phosphorylates and opens K+-ATP channels and thus relaxation of vascular smooth muscle cells. (B) NO- and endothelium-dependent vasodilatation to α-CGRP. α-CGRP through its receptors activates eNOS enzyme via Gαs-adenylate cyclase-cAMP-PKA pathway, and thus increases the synthesis of NO in the endothelial cells. From the endothelial cells NO freely diffuses to the smooth muscle cells activating guanylate cyclase and increasing intracellular cGMP level. These events activate and phosphorylate K-ATP channel that leads to relaxation of smooth muscle cells. cGMP has also been reported to mediate its vasodilation action through cGMP-dependent protein kinase G (PKG), phosphodiesterases (PDEs), and cGMP-gated ion channels. NO/cGMP/PKG signaling pathway efflux intracellular potassium through BK-K channel, promotes hyperpolarization of the plasma membrane, and thereby decreases influx of calcium through L-type Ca+2 channels. PKG also can efflux intracellular calcium through the plasma membrane Ca+2-ATPase pump. This, in turn, decreases the contractile state of smooth muscle cells.
